MNXR201662: reaction in the MetaNetX namespace

Reaction: urate [side 1] + succinate [side 2] = urate [side 2] + succinate [side 1]
Mass and charge balanced. Transport between compartments.
Compounds:
- urate (MNXM1105965; chebi:17775), C5H4N4O3, charge 0, SMILES O=C1NC(=O)C2=C(N1)NC(=O)N2
- succinate (MNXM25; chebi:30031), C4H4O4, charge -2, SMILES O=C([O-])CCC(=O)[O-]

The same reaction in each source database:
- Rhea 72007: urate(out) + succinate(in) = urate(in) + succinate(out)
